MNXR194210: reaction in the MetaNetX namespace

Reaction: L-asparagine (MNXM1107821) + a fatty acid (MNXM1371144) = an N-(fatty acyl)-L-asparagine (MNXM1133200) + H2O (WATER)
Not balanced or not checked.
Compounds:
- L-asparagine (MNXM1107821; chebi:58048), C4H8N2O3, charge 0, SMILES NC(=O)C[C@H]([NH3+])C(=O)[O-]
- a fatty acid (MNXM1371144; chebi:28868), CO2*, charge -1, SMILES [*]C(=O)[O-]
- an N-(fatty acyl)-L-asparagine (MNXM1133200; chebi:149735), C5H6N2O4*, charge -1, SMILES [*]C(=O)N[C@@H](CC(N)=O)C(=O)[O-]
- H2O (WATER; mnx:WATER), H2O, charge 0, SMILES [H]O[H]

The same reaction in each source database:
- Rhea 64140: an N-(fatty acyl)-L-asparagine + H2O = L-asparagine + a fatty acid
